a (2E)-9-methyldec-2-enoyl-[acp] (cpd48556) in ModelSEED biochemistry

formula C25H44N3O9PR2S, charge 0; SMILES *[NH2+][C@@H](COP(=O)([O-])OCC(C)(C)[C@@H](O)C(=O)NCCC(=O)NCCSC(=O)/C=C/CCCCCC(C)C)C(*)=O

MetaCyc 9-Methyl-Dec-2-enoyl-ACPs

Formed in:
- NADP + a 9-methyldecanoyl-[acyl-carrier protein] <=> NADPH + H+ + a (2E)-9-methyldec-2-enoyl-[acp] (rxn57625)
- a (3R)-3-hydroxy-9-methyldecanoyl-[acp] <=> H2O + a (2E)-9-methyldec-2-enoyl-[acp] (rxn57961)
- NAD + a 9-methyldecanoyl-[acyl-carrier protein] <=> NADH + H+ + a (2E)-9-methyldec-2-enoyl-[acp] (rxn58245)